Organism: Coxiella burnetii (strain CbuK_Q154) (Coxiella burnetii (strain Q154))

Sub-pathway: (R)-pantoate from 3-methyl-2-oxobutanoate
Step 1 of 2: 3-methyl-2-oxobutanoate hydroxymethyltransferase, gene panB (CbuK_1644), UniProt B6J9H8, EC 2.1.2.11
  (6R)-5,10-methylene-5,6,7,8-tetrahydrofolate + 3-methyl-2-oxobutanoate + H2O = 2-dehydropantoate + (6S)-5,6,7,8-tetrahydrofolate [RHEA:11824]
  Cofactors: Mg(2+)
  Location: Cytoplasm
  Function: Catalyzes the reversible reaction in which hydroxymethyl group from 5,10-methylenetetrahydrofolate is transferred onto alpha-ketoisovalerate to form ketopantoate.
  Evidence for the pathway: by sequence model

Sub-pathway: (R)-pantothenate from (R)-pantoate and beta-alanine
Step 1 of 1: Pantothenate synthetase, gene panC (CbuK_1645), UniProt B6J9H9, EC 6.3.2.1
  (R)-pantoate + beta-alanine + ATP = (R)-pantothenate + AMP + diphosphate + H(+) [RHEA:10912]
  Location: Cytoplasm
  Evidence for the pathway: by sequence model

Pathway: (R)-pantothenate biosynthesis (cofactor biosynthesis) in Coxiella burnetii (strain CbuK_Q154) (Coxiella burnetii (strain Q154)).
